# C5a-C6a:N1b+*-*+O6a:C8y+O5a-C8y+O6a
KEGG reaction class RC00162 (atom-type changes at the reaction centre, the different atoms and the matched atoms)

[Substrate-product pairs]
  2,3-Dihydroxybenzoate / Enterochelin
  Nicotinate / Nicotinurate
  Isonicotinic acid / N-Acetylisoniazid
  Isonicotinic acid / Isonicotinylglycine
  Benzoate / Hippurate
  1-(5-Phospho-D-ribosyl)-5-amino-4-imidazolecarboxylate / 1-(5'-Phosphoribosyl)-5-amino-4-(N-succinocarboxamide)-imidazole
  Benzoate / Benzoylagmatine
  Isoniazid / Isonicotinic acid
  3-Methylpyrrole-2,4-dicarboxylic acid / 5-[[(4,7-Dihydroxy-2-oxo-2H-1-benzopyran-3-yl)amino]carbonyl]-4-methyl-1H-pyrrole-3-carboxylate
  Dihydrofolate / Dihydropteroate
  3-Dimethylallyl-4-hydroxybenzoate / 8-Demethylnovobiocic acid
  3-Dimethylallyl-4-hydroxybenzoate / Chlorobiocic acid
  Phthalate / Phthalylamide

[Reactions]
  6 ATP + 3 2,3-Dihydroxybenzoate + 3 L-Serine <=> Enterochelin + 6 AMP + 6 Diphosphate (R07644)
  Nicotinate + Glycine + ATP <=> Nicotinurate + AMP + Diphosphate (R01723)
  N-Acetylisoniazid + H2O <=> Acetylhydrazine + Isonicotinic acid (R08249)
  Isonicotinic acid + Glycine <=> Isonicotinylglycine (R08252)
  Hippurate + H2O <=> Benzoate + Glycine (R01424)
  ATP + 1-(5-Phospho-D-ribosyl)-5-amino-4-imidazolecarboxylate + L-Aspartate <=> ADP + Orthophosphate + 1-(5'-Phosphoribosyl)-5-amino-4-(N-succinocarboxamide)-imidazole (R04591)
  Benzoylagmatine + H2O <=> Benzoate + Agmatine (R01425)
  Isoniazid + H2O <=> Isonicotinic acid + Hydrazine (R08251)
  3-Methylpyrrole-2,4-dicarboxylic acid + 3-Amino-4,7-dihydroxycoumarin + ATP <=> 5-[[(4,7-Dihydroxy-2-oxo-2H-1-benzopyran-3-yl)amino]carbonyl]-4-methyl-1H-pyrrole-3-carboxylate + AMP + Diphosphate (R06777)
  ATP + Dihydropteroate + L-Glutamate <=> ADP + Orthophosphate + Dihydrofolate (R02237)
  ATP + 3-Dimethylallyl-4-hydroxybenzoate + 3-Amino-4,7-dihydroxycoumarin <=> AMP + Diphosphate + 8-Demethylnovobiocic acid (R10453)
  3-Amino-4,7-dihydroxy-8-chlorocoumarin + 3-Dimethylallyl-4-hydroxybenzoate <=> Chlorobiocic acid (R06776)
  Phthalylamide + H2O <=> Phthalate + Amine (R05167)

[Pathways]
  Purine metabolism (rn00230)
  Novobiocin biosynthesis (rn00401)
  Nicotinate and nicotinamide metabolism (rn00760)
  Folate biosynthesis (rn00790)
  Drug metabolism - other enzymes (rn00983)
  Biosynthesis of siderophore group nonribosomal peptides (rn01053)
  Metabolic pathways (rn01100)
  Biosynthesis of secondary metabolites (rn01110)
  Biosynthesis of cofactors (rn01240)

[Orthologs]
  carboxylesterase 1 [EC:3.1.1.1] (K01044)
  bifunctional isochorismate lyase / aryl carrier protein [EC:3.3.2.1 6.3.2.14] (K01252)
  hippurate hydrolase [EC:3.5.1.32] (K01451)
  phosphoribosylaminoimidazole carboxylase / phosphoribosylaminoimidazole-succinocarboxamide synthase [EC:4.1.1.21 6.3.2.6] (K01587)
  phosphoribosylaminoimidazole-succinocarboxamide synthase [EC:6.3.2.6] (K01923)
  folylpolyglutamate synthase [EC:6.3.2.17] (K01930)
  enterobactin synthetase component D / holo-[acyl-carrier protein] synthase [EC:6.3.2.14 2.7.8.7] (K02362)
  2,3-dihydroxybenzoate---[aryl-carrier protein] ligase [EC:6.3.2.14 6.2.1.71] (K02363)
  L-serine---[L-seryl-carrier protein] ligase [EC:6.3.2.14 6.2.1.72] (K02364)
  dihydrofolate synthase / folylpolyglutamate synthase [EC:6.3.2.12 6.3.2.17] (K11754)
  8-demethylnovobiocic acid synthase [EC:6.3.1.15] (K12709)
  fusion protein PurCD [EC:6.3.2.6 6.3.4.13] (K13713)
  dihydrofolate synthase [EC:6.3.2.12] (K20457)
  dihydrofolate synthase / folylpolyglutamate synthase [EC:6.3.2.12 6.3.2.17] (K22099)
  dihydrofolate synthase / dihydropteroate synthase [EC:6.3.2.12 2.5.1.15] (K24102)
